Gluconeogenesis in Debaryomyces hansenii (strain ATCC 36239 / CBS 767 / BCRC 21394 / JCM 1990 / NBRC 0083 / IGC 2968) (Yeast) (Torulaspora hansenii)

Class: Carbohydrate biosynthesis

Member: Triosephosphate isomerase, gene TPI1 (DEHA2F06754g), UniProt Q6BMB8, EC 5.3.1.1
  D-glyceraldehyde 3-phosphate = dihydroxyacetone phosphate [RHEA:18585]
